A biochemical reaction

## Equation
D-Gluconic acid + FAD <=> 2-Keto-D-gluconic acid + FADH2

## Compounds
FAD (C00016, C27H33N9O15P2)
D-Gluconic acid (C00257, C6H12O7)
FADH2 (C01352, C27H35N9O15P2)
2-Keto-D-gluconic acid (C06473, C6H10O7)

## Substrate-product pairs
D-Gluconic acid / 2-Keto-D-gluconic acid (RC00084)
FAD / FADH2 (RC00126)

## Pathways
Pentose phosphate pathway (map00030)
Metabolic pathways (map01100)
Microbial metabolism in diverse environments (map01120)

Name of this reaction: D-gluconate:(acceptor) 2-oxidoreductase
KEGG reaction R01741

## Enzymes
gluconate 2-dehydrogenase (acceptor) (EC 1.1.99.3)

## Orthologs
gluconate 2-dehydrogenase alpha chain (K06151)
gluconate 2-dehydrogenase gamma chain (K06152)
gluconate 2-dehydrogenase (acceptor) , cytochrome c subunit (K06150)

## Cross-references
RHEA: 30782
